Relations of Homo sapiens NSF in PhosphoSitePlus, through Pathway Commons

NSF has its phosphorylation controlled by FER [PMID 15322554, 31194868]; FES [PMID 15322554, 31194868]; LRRK2 [PMID 26758690].